Transport, mitochondrial in Homo sapiens (part 2 of 3)
Subsystem of Recon3D flux-consistent model, a genome-scale metabolic model of Homo sapiens, version 3.01. It holds 453 reactions and 49 genes.

157. Fumarate Transport, Mitochondrial (FUMtm)
   Orthophosphate [mitochondrion] + Fumarate [cytosol] <-> Orthophosphate [cytosol] + Fumarate [mitochondrion]
   Genes: SLC25A10
   Evidence: PMID 14598172, 3587497

158. Fumarate:Thiosulfate Antiport, Mitochondrial (FUMTSULtm)
   Fumarate [cytosol] + Thiosulfate [mitochondrion] <-> Fumarate [mitochondrion] + Thiosulfate [cytosol]
   Genes: SLC25A10
   Evidence: PMID 14598172, 4441366

159. Mitochondrial Carrier (Mc) Tcdb:2.A.29.2.2 (r0821)
   Fumarate [cytosol] + Succinate [mitochondrion] <-> Succinate [cytosol] + Fumarate [mitochondrion]
   Genes: SLC25A10
   Evidence: PMID 10585886, 14598172, 17173541, 18406340, 4424886, 4441366, 5099217, 8329439

160. Mitochondrial Carrier (Mc) Tcdb:2.A.29.2.2 (r0822)
   Fumarate [cytosol] + (S)-Malate [mitochondrion] <-> (S)-Malate [cytosol] + Fumarate [mitochondrion]
   Genes: SLC25A10
   Evidence: PMID 10585886, 14598172, 17173541, 18406340, 4424886, 4441366, 5099217, 8329439

161. Alpha-Ketoglutarate/Malate Transporter (AKGMALtm)
   2-Oxoglutarate [mitochondrion] + (S)-Malate [cytosol] <-> 2-Oxoglutarate [cytosol] + (S)-Malate [mitochondrion]
   Genes: SLC25A11 or SLC25A10
   Evidence: PMID 14598172

162. Mitochondrial Carrier (Mc) Tcdb:2.A.29.2.2 (r0819)
   2-Oxoglutarate [cytosol] + Succinate [mitochondrion] <-> 2-Oxoglutarate [mitochondrion] + Succinate [cytosol]
   Genes: SLC25A10
   Evidence: PMID 10585886, 14598172, 17173541, 18406340, 4424886, 4441366, 5099217, 8329439

163. Mitochondrial Carrier (Mc) Tcdb:2.A.29.7.2 (r2373)
   2-Oxoglutarate [cytosol] + Citrate [mitochondrion] <-> 2-Oxoglutarate [mitochondrion] + Citrate [cytosol]
   Genes: SLC25A1
   Evidence: PMID 14598172, 16919238, 17173541, 18406340, 8132483

164. Mitochondrial Carrier (Mc) Tcdb:2.A.29.7.2 (r2377)
   2-Oxoglutarate [cytosol] + Cis-Aconitate [mitochondrion] <-> 2-Oxoglutarate [mitochondrion] + Cis-Aconitate [cytosol]
   Genes: SLC25A1
   Evidence: PMID 14598172, 16919238, 17173541, 18406340, 8132483

165. Mitochondrial Carrier (Mc) Tcdb:2.A.29.7.2 (r2371)
   Citrate [mitochondrion] + Cis-Aconitate [cytosol] <-> Citrate [cytosol] + Cis-Aconitate [mitochondrion]
   Genes: SLC25A1
   Evidence: PMID 14598172

166. Mitochondrial Carrier (Mc) Tcdb:2.A.29.7.2 (r2372)
   Isocitric Acid [mitochondrion] + Cis-Aconitate [cytosol] <-> Isocitric Acid [cytosol] + Cis-Aconitate [mitochondrion]
   Genes: SLC25A1
   Evidence: PMID 14598172

167. Mitochondrial Carrier (Mc) Tcdb:2.A.29.7.2 (r2378)
   Succinate [cytosol] + Cis-Aconitate [mitochondrion] <-> Succinate [mitochondrion] + Cis-Aconitate [cytosol]
   Genes: SLC25A1
   Evidence: PMID 14598172, 16919238, 17173541, 18406340, 8132483

168. Mitochondrial Carrier (Mc) Tcdb:2.A.29.7.2 (r2379)
   (S)-Malate [cytosol] + Cis-Aconitate [mitochondrion] <-> (S)-Malate [mitochondrion] + Cis-Aconitate [cytosol]
   Genes: SLC25A1
   Evidence: PMID 14598172, 16919238, 17173541, 18406340, 8132483

169. Mitochondrial Carrier (Mc) Tcdb:2.A.29.7.2 (r2380)
   Oxalate [cytosol] + Cis-Aconitate [mitochondrion] <-> Cis-Aconitate [cytosol] + Oxalate [mitochondrion]
   Genes: SLC25A1
   Evidence: PMID 14598172, 16919238, 17173541, 18406340, 8132483

170. Mitochondrial Carrier (Mc) Tcdb:2.A.29.7.2 (r2389)
   Proton [cytosol] + 2-Oxoglutarate [mitochondrion] + Cis-Aconitate [cytosol] -> Proton [mitochondrion] + 2-Oxoglutarate [cytosol] + Cis-Aconitate [mitochondrion]
   Genes: SLC25A1
   Evidence: PMID 14598172

171. Mitochondrial Carrier (Mc) Tcdb:2.A.29.7.2 (r2394)
   Phosphoenolpyruvate [cytosol] + Cis-Aconitate [mitochondrion] -> Phosphoenolpyruvate [mitochondrion] + Cis-Aconitate [cytosol]
   Genes: SLC25A1
   Evidence: PMID 14598172

172. Mitochondrial Carrier (Mc) Tcdb:2.A.29.7.2 (r2390)
   Proton [cytosol] + Succinate [mitochondrion] + Cis-Aconitate [cytosol] -> Proton [mitochondrion] + Succinate [cytosol] + Cis-Aconitate [mitochondrion]
   Genes: SLC25A1
   Evidence: PMID 14598172

173. Succinate Transport, Mitochondrial (SUCCt2m)
   Orthophosphate [mitochondrion] + Succinate [cytosol] <-> Orthophosphate [cytosol] + Succinate [mitochondrion]
   Genes: SLC25A10
   Evidence: PMID 14598172

174. Mitochondrial Carrier (Mc) Tcdb:2.A.29.2.2 (r0829)
   Succinate [cytosol] + Sulfate [mitochondrion] <-> Sulfate [cytosol] + Succinate [mitochondrion]
   Genes: SLC25A10
   Evidence: PMID 10585886, 14598172, 4424886, 4441366, 5099217, 8329439

175. Malate:Sulfate Antiport, Mitochondrial (MALSO4tm)
   (S)-Malate [cytosol] + Sulfate [mitochondrion] <-> (S)-Malate [mitochondrion] + Sulfate [cytosol]
   Genes: SLC25A10
   Evidence: PMID 14598172, 4441366

176. Citrate Transport, Mitochondrial (CITtam)
   Citrate [cytosol] + (S)-Malate [mitochondrion] <-> Citrate [mitochondrion] + (S)-Malate [cytosol]
   Genes: SLC25A1
   Evidence: PMID 14598172
   Note: antiport with malate IF

177. Citrate Transport, Mitochondrial (CITtbm)
   Citrate [cytosol] + Phosphoenolpyruvate [mitochondrion] <-> Phosphoenolpyruvate [cytosol] + Citrate [mitochondrion]
   Genes: SLC25A1
   Evidence: PMID 14598172
   Note: antiport with PEP IF

178. Mitochondrial Carrier (Mc) Tcdb:2.A.29.7.2 (r0915)
   Citrate [cytosol] + Succinate [mitochondrion] <-> Citrate [mitochondrion] + Succinate [cytosol]
   Genes: SLC25A1
   Evidence: PMID 14598172, 16919238, 17173541, 18406340, 8132483

179. Mitochondrial Carrier (Mc) Tcdb:2.A.29.7.2 (r0917)
   Citrate [cytosol] + Isocitric Acid [mitochondrion] <-> Citrate [mitochondrion] + Isocitric Acid [cytosol]
   Genes: SLC25A1
   Evidence: PMID 14598172

180. Mitochondrial Carrier (Mc) Tcdb:2.A.29.7.2 (r2374)
   Citrate [mitochondrion] + Oxalate [cytosol] <-> Citrate [cytosol] + Oxalate [mitochondrion]
   Genes: SLC25A1
   Evidence: PMID 14598172, 16919238, 17173541, 18406340, 8132483

181. Mitochondrial Carrier (Mc) Tcdb:2.A.29.7.2 (r2381)
   Proton [cytosol] + 2-Oxoglutarate [mitochondrion] + Citrate [cytosol] -> Proton [mitochondrion] + 2-Oxoglutarate [cytosol] + Citrate [mitochondrion]
   Genes: SLC25A1
   Evidence: PMID 14598172

182. Mitochondrial Carrier (Mc) Tcdb:2.A.29.2.7 (r2419)
   2-Oxoglutarate [cytosol] + Orthophosphate [mitochondrion] -> Orthophosphate [cytosol] + 2-Oxoglutarate [mitochondrion]
   Genes: SLC25A10
   Evidence: PMID 10585886, 14598172, 4424886, 4441366, 5099217, 8329439

183. Mitochondrial Carrier (Mc) Tcdb:2.A.29.7.2 (r2385)
   Proton [cytosol] + 2-Oxoglutarate [mitochondrion] + Isocitric Acid [cytosol] -> Proton [mitochondrion] + 2-Oxoglutarate [cytosol] + Isocitric Acid [mitochondrion]
   Genes: SLC25A1
   Evidence: PMID 14598172

184. Mitochondrial Carrier (Mc) Tcdb:2.A.29.2.1 (r2520)
   2-Oxoglutarate [mitochondrion] + Reduced Glutathione [cytosol] <-> 2-Oxoglutarate [cytosol] + Reduced Glutathione [mitochondrion]
   Genes: SLC25A11
   Evidence: PMID 15845418

185. Mitochondrial Carrier (Mc) Tcdb:2.A.29.2.7 (r0885)
   Orthophosphate [mitochondrion] + Reduced Glutathione [cytosol] <-> Orthophosphate [cytosol] + Reduced Glutathione [mitochondrion]
   Genes: SLC25A10
   Evidence: PMID 15845418, 16600197, 9639574

186. Mitochondrial Carrier (Mc) Tcdb:2.A.29.7.2 (r0913)
   Isocitric Acid [mitochondrion] + (S)-Malate [cytosol] <-> (S)-Malate [mitochondrion] + Isocitric Acid [cytosol]
   Genes: SLC25A1
   Evidence: PMID 14598172, 16919238, 17173541, 18406340, 8132483

187. Mitochondrial Carrier (Mc) Tcdb:2.A.29.7.2 (r2375)
   Isocitric Acid [mitochondrion] + Succinate [cytosol] <-> Isocitric Acid [cytosol] + Succinate [mitochondrion]
   Genes: SLC25A1
   Evidence: PMID 14598172, 16919238, 17173541, 18406340, 8132483

188. Mitochondrial Carrier (Mc) Tcdb:2.A.29.7.2 (r2376)
   Isocitric Acid [mitochondrion] + Oxalate [cytosol] <-> Isocitric Acid [cytosol] + Oxalate [mitochondrion]
   Genes: SLC25A1
   Evidence: PMID 14598172, 16919238, 17173541, 18406340, 8132483

189. Mitochondrial Carrier (Mc) Tcdb:2.A.29.7.2 (r2386)
   Proton [cytosol] + Isocitric Acid [cytosol] + Succinate [mitochondrion] -> Proton [mitochondrion] + Isocitric Acid [mitochondrion] + Succinate [cytosol]
   Genes: SLC25A1
   Evidence: PMID 14598172

190. Mitochondrial Carrier (Mc) Tcdb:2.A.29.7.2 (r2393)
   Phosphoenolpyruvate [cytosol] + Isocitric Acid [mitochondrion] -> Phosphoenolpyruvate [mitochondrion] + Isocitric Acid [cytosol]
   Genes: SLC25A1
   Evidence: PMID 14598172

191. Mitochondrial Carrier (Mc) Tcdb:2.A.29.7.2 (r2387)
   Proton [cytosol] + (S)-Malate [mitochondrion] + Isocitric Acid [cytosol] -> Proton [mitochondrion] + Isocitric Acid [mitochondrion] + (S)-Malate [cytosol]
   Genes: SLC25A1
   Evidence: PMID 14598172

192. Malate:Sulfite Antiport, Mitochondrial (MALSO3tm)
   Sulfite [mitochondrion] + (S)-Malate [cytosol] <-> Sulfite [cytosol] + (S)-Malate [mitochondrion]
   Genes: SLC25A10
   Evidence: PMID 14598172, 4441366

193. Malate Transport, Mitochondrial (MALtm)
   Orthophosphate [mitochondrion] + (S)-Malate [cytosol] <-> Orthophosphate [cytosol] + (S)-Malate [mitochondrion]
   Genes: SLC25A10
   Evidence: PMID 14598172

194. Malate:Thiosulfate Antiport, Mitochondrial (MALTSULtm)
   (S)-Malate [cytosol] + Thiosulfate [mitochondrion] <-> (S)-Malate [mitochondrion] + Thiosulfate [cytosol]
   Genes: SLC25A10
   Evidence: PMID 14598172, 4441366

195. Mitochondrial Carrier (Mc) Tcdb:2.A.29.7.2 (r2391)
   Proton [cytosol] + (S)-Malate [mitochondrion] + Cis-Aconitate [cytosol] -> Proton [mitochondrion] + (S)-Malate [cytosol] + Cis-Aconitate [mitochondrion]
   Genes: SLC25A1
   Evidence: PMID 14598172

196. Transport of Malate via Oxal Acetate Antiport, Mitochondrial (MALOAtm)
   Oxaloacetate [cytosol] + (S)-Malate [mitochondrion] <-> (S)-Malate [cytosol] + Oxaloacetate [mitochondrion]
   Evidence: PMID 22041191
   Note: taken from adipocyte model

197. HMR 4964 (HMR_4964)
   Proton [cytosol] + Citrate [cytosol] + (S)-Malate [mitochondrion] -> Proton [mitochondrion] + Citrate [mitochondrion] + (S)-Malate [cytosol]
   Genes: SLC25A1
   Evidence: PMID 14598172, 18406340, 8132483, 16919238, 17173541

198. Citratetransporter,mitochondrial (HMR_4957)
   Citrate [mitochondrion] -> Citrate [cytosol]

199. Mitochondrial Carrier (Mc) Tcdb:2.A.29.7.2 (r2382)
   Proton [cytosol] + Citrate [cytosol] + Succinate [mitochondrion] -> Proton [mitochondrion] + Citrate [mitochondrion] + Succinate [cytosol]
   Genes: SLC25A1
   Evidence: PMID 14598172

200. Mitochondrial Carrier (Mc) Tcdb:2.A.29.2.2 (r0830)
   Sulfite [mitochondrion] + Succinate [cytosol] <-> Sulfite [cytosol] + Succinate [mitochondrion]
   Genes: SLC25A10
   Evidence: PMID 10585886, 14598172, 4424886, 4441366, 5099217, 8329439

201. Mitochondrial Carrier (Mc) Tcdb:2.A.29.2.2 (r0836)
   Sulfite [mitochondrion] + Malonate [cytosol] <-> Sulfite [cytosol] + Malonate [mitochondrion]
   Genes: SLC25A10
   Evidence: PMID 10585886, 14598172, 4424886, 4441366, 5099217, 8329439

202. Mitochondrial Carrier (Mc) Tcdb:2.A.29.2.2 (r0834)
   Orthophosphate [mitochondrion] + Malonate [cytosol] <-> Orthophosphate [cytosol] + Malonate [mitochondrion]
   Genes: SLC25A10
   Evidence: PMID 10585886, 14598172, 4424886, 4441366, 5099217, 8329439

203. Mitochondrial Carrier (Mc) Tcdb:2.A.29.2.2 (r0835)
   Sulfate [mitochondrion] + Malonate [cytosol] <-> Sulfate [cytosol] + Malonate [mitochondrion]
   Genes: SLC25A10
   Evidence: PMID 10585886, 14598172, 4424886, 4441366, 5099217, 8329439

204. Mitochondrial Carrier (Mc) Tcdb:2.A.29.7.2 (r2384)
   Proton [cytosol] + Citrate [cytosol] + Oxalate [mitochondrion] -> Proton [mitochondrion] + Citrate [mitochondrion] + Oxalate [cytosol]
   Genes: SLC25A1
   Evidence: PMID 14598172

205. Mitochondrial Carrier (Mc) Tcdb:2.A.29.2.7 (r2420)
   Orthophosphate [mitochondrion] + Oxalate [cytosol] <-> Orthophosphate [cytosol] + Oxalate [mitochondrion]
   Genes: SLC25A10
   Evidence: PMID 10585886, 14598172, 4424886, 4441366, 5099217, 8329439

206. Mitochondrial Carrier (Mc) Tcdb:2.A.29.7.2 (r2388)
   Proton [cytosol] + Isocitric Acid [cytosol] + Oxalate [mitochondrion] -> Proton [mitochondrion] + Isocitric Acid [mitochondrion] + Oxalate [cytosol]
   Genes: SLC25A1
   Evidence: PMID 14598172

207. Mitochondrial Carrier (Mc) Tcdb:2.A.29.7.2 (r2392)
   Proton [cytosol] + Cis-Aconitate [cytosol] + Oxalate [mitochondrion] -> Proton [mitochondrion] + Oxalate [cytosol] + Cis-Aconitate [mitochondrion]
   Genes: SLC25A1
   Evidence: PMID 14598172

208. L-Glutamine Transport via Electroneutral Transporter (GLNtm)
   L-Glutamine [cytosol] -> L-Glutamine [mitochondrion]
   Note: TV (6/7/2005) Study in rat liver (Soboll, 1991)

209. Glyoxylate Transport, Mitochondrial (GLXtm)
   Glyoxylate [cytosol] <-> Glyoxylate [mitochondrion]
   Evidence: PMID 15240345

210. Glycine Betaine Transport via Diffusion (Mitochondria to Cytosol) (GLYBtm)
   Glycine Betaine [mitochondrion] <-> Glycine Betaine [cytosol]
   Evidence: PMID 8443213

211. Glycerol-3-Phosphate Shuttle (GLYC3Ptm)
   Glycerol 3-Phosphate [cytosol] -> Glycerol 3-Phosphate [mitochondrion]

212. Transport of Glycerol (GLYCtm)
   Glycerol [cytosol] <-> Glycerol [mitochondrion]

213. Transport of Glycine, Passive, Mitochondrial (GLYtm)
   Glycine [cytosol] <-> Glycine [mitochondrion]
   Evidence: PMID 7388024
   Note: TDV Biochim Biophys Acta. 1980 Jun 6;598(3):588-94

214. Hydrogen Peroxide Mitochondrial Transport (H2O2tm)
   Hydrogen Peroxide [cytosol] -> Hydrogen Peroxide [mitochondrion]
   Evidence: PMID 2989289

215. H2O Transport, Mitochondrial (H2Otm)
   Water [cytosol] <-> Water [mitochondrion]
   Genes: AQP8
   Evidence: PMID 15749715

216. Hydroxymethylglutaryl Coenzyme A Reversible Mitochondrial Transport (HMGCOAtm)
   Hydroxymethylglutaryl Coenzyme A [cytosol] <-> Hydroxymethylglutaryl Coenzyme A [mitochondrion]
   Evidence: PMID 14713247

217. Transport of Isoleucine, Mitochondrial (ILEt5m)
   L-Isoleucine [cytosol] <-> L-Isoleucine [mitochondrion]
   Evidence: PMID 11004451

218. Transport of L-Leucine, Mitochondrial (LEUt5m)
   L-Leucine [cytosol] <-> L-Leucine [mitochondrion]
   Evidence: PMID 11004451

219. Transport of L-Lactate via Diffusion, Mitochondrial (L_LACtcm)
   (S)-Lactate [cytosol] -> (S)-Lactate [mitochondrion]
   Genes: AQP9
   Evidence: PMID 12096044, 16126913, 9733774

220. Transport of L-Lactate, Mitochondrial (L_LACtm)
   Proton [cytosol] + (S)-Lactate [cytosol] -> Proton [mitochondrion] + (S)-Lactate [mitochondrion]
   Genes: SLC16A1

221. N-Acetyl-L-Aspartate Transport (Mitochondria to Cytosol) (NACASPtm)
   N-Acetyl-L-Aspartate [mitochondrion] -> N-Acetyl-L-Aspartate [cytosol]
   Evidence: PMID 11279290

222. Transport of peroxide Anion via Diffusion, Mitochondrial (O2Stm)
   Superoxide [cytosol] <-> Superoxide [mitochondrion]
   Evidence: PMID 12939409

223. Transport of Oxygen, (Diffusion) (O2tm)
   Oxygen [cytosol] <-> Oxygen [mitochondrion]
   Evidence: PMID 2551143

224. Octanoyl Coenzyme A Transport, Diffusion (OCCOAtm)
   Octanoyl Coenzyme A (N-C8:0 Coenzyme A) [cytosol] -> Octanoyl Coenzyme A (N-C8:0 Coenzyme A) [mitochondrion]

225. Phosphatidylcholine Flippase (PCFLOPm), EC 3.6.3.1
   Water [cytosol] + Adenosine Triphosphate [cytosol] + Phosphatidylcholine [mitochondrion] -> Proton [cytosol] + Adenosine Diphosphate [cytosol] + Orthophosphate [cytosol] + Phosphatidylcholine [cytosol]
   Genes: ATP10A
   Evidence: PMID 10856717, 11353404
   Note: See PMID: 10856717 - FLOPPASE activity no detailed data on which compartment ATP hydrolysis occurs, so for the time being assumed to be cytosolic NJ

226. Phosphatidylethanolamine Scramblase (PE_HStm)
   Phosphatidylethanolamine [cytosol] <-> Phosphatidylethanolamine [mitochondrion]

227. Phosphatidylethanolamine Flippase (PEFLIPm), EC 3.6.3.1
   Water [cytosol] + Adenosine Triphosphate [cytosol] + Phosphatidylethanolamine [cytosol] -> Proton [cytosol] + Adenosine Diphosphate [cytosol] + Orthophosphate [cytosol] + Phosphatidylethanolamine [mitochondrion]
   Genes: ATP8A1 or ATP10A
   Evidence: PMID 10198212, 10856717, 11353404
   Note: See PMID: 10856717 - flippase activity no detailed data on which compartment ATP hydrolysis occurs, so for the time being assumed to be cytosolic NJ

228. Transport of Heme (PHEMEtm)
   Protoheme [mitochondrion] <-> Protoheme [cytosol]
   Note: TDV changed name to"tm" to indicate mitochondrial transport NCD

229. Propionate Transport, Diffusion (PPAtm)
   Propionate [cytosol] -> Propionate [mitochondrion]
   Evidence: PMID 8135845
   Note: TDV Short-chain fatty acid can diffuse through mitochondrial membrane

230. Transport of Pregnenolone, Mitochondrial (PRGNLONEtm)
   Pregnenolone [cytosol] <-> Pregnenolone [mitochondrion]
   Note: unknown mechanism NJ

231. Transport of L-Proline, Mitochondrial (PROtm)
   L-Proline [cytosol] -> L-Proline [mitochondrion]

232. Phosphatidylserine Flippase (PSFLIPm)
   Water [cytosol] + Adenosine Triphosphate [cytosol] + Phosphatidylserine [cytosol] -> Proton [cytosol] + Adenosine Diphosphate [cytosol] + Orthophosphate [cytosol] + Phosphatidylserine [mitochondrion]
   Genes: ATP8A1 or ATP10A
   Evidence: PMID 10198212, 10856717, 11353404
   Note: See PMID: 10856717 - flippase activity no detailed data on which compartment ATP hydrolysis occurs, so for the time being assumed to be cytosolic NJ

233. Pyruvate Mitochondrial Transport via Proton Symport (PYRt2m)
   Proton [cytosol] + Pyruvate [cytosol] -> Proton [mitochondrion] + Pyruvate [mitochondrion]
   Genes: SLC16A1
   Evidence: PMID 14598172, 6987111
   Note: IF changed name from "tm" to "t2m" - NCD

234. Transport of Sarcosine, Mitochondrial (SARCStm)
   Sarcosine [cytosol] -> Sarcosine [mitochondrion]

235. Thiocyanate Transport via Diffusion, Mitochondrial (TCYNTtm)
   Thiocyanate [mitochondrion] -> Thiocyanate [cytosol]
   Evidence: PMID 6351723
   Note: thiocyanate is found excreted in urine (PMID: 6351723)  MM

236. 5, 6, 7, 8-Tetrahydrofolate Transport, Diffusion, Mitochondrial (THFtm)
   5,6,7,8-Tetrahydrofolate [cytosol] <-> 5,6,7,8-Tetrahydrofolate [mitochondrion]
   Evidence: PMID 11375437

237. Thiamine Monophosphate Transport, Mitochondrial (THMMPtm)
   Water [mitochondrion] + Thiamin Monophosphate [cytosol] <-> Water [cytosol] + Thiamin Monophosphate [mitochondrion]
   Evidence: PMID 12014993, 9755848

238. Thiamine Diphosphate Transport in via Anion Antiport, Mitochondria (THMPPtm)
   2 Water [mitochondrion] + Thiamine Diphosphate [cytosol] -> 2 Water [cytosol] + Thiamine Diphosphate [mitochondrion]
   Evidence: PMID 12014993

239. Thiamine Transport in via Proton Symport, Mitochondrial (THMt2m)
   Proton [cytosol] + Thiamin [cytosol] -> Proton [mitochondrion] + Thiamin [mitochondrion]
   Evidence: PMID 12014993

240. Thymd Transport (THYMDtm)
   Thymidine [cytosol] <-> Thymidine [mitochondrion]
   Genes: SLC29A1
   Evidence: PMID 10722669, 12838422, 14607828

241. Valine Reversible Mitochondrial Transport (VALt5m)
   L-Valine [cytosol] <-> L-Valine [mitochondrion]
   Evidence: PMID 11004451

242. 27 Hydroxy Cholesterol Transport (XOL27OHtm)
   27-Hydroxycholesterol [endoplasmic reticulum] <-> 27-Hydroxycholesterol [mitochondrion]
   Note: unknown mechanism NJ

243. Transport of 26-Hydroxycholesterol, Intracellular (XOL27OHtmc)
   27-Hydroxycholesterol [mitochondrion] <-> 27-Hydroxycholesterol [cytosol]
   Note: no evidence for such reaction, diffusion is assumed.

244. Lipid, Flip-Flop Intracellular Transport (XOL7AH2tm)
   5Beta-Cholestane-3Alpha,7Alpha-Diol [cytosol] <-> 5Beta-Cholestane-3Alpha,7Alpha-Diol [mitochondrion]
   Evidence: PMID 12840657
   Note: cholesterol precursor, transport by "diffusion" -> actually beleived to be flip-flop mechanism (PMID: 12840657). NJ

245. Lipid, Flip-Flop Intracellular Transport (XOLTRIOLtm)
   5Beta-Cholestane-3Alpha,7Alpha,12Alpha-Triol [cytosol] <-> 5Beta-Cholestane-3Alpha,7Alpha,12Alpha-Triol [mitochondrion]
   Evidence: PMID 12840657
   Note: cholesterol precursor, transport by "diffusion" -> actually beleived to be flip-flop mechanism (PMID: 12840657). NJ

246. Mitochondrial Carrier (Mc) Tcdb:2.A.29.21.1 (r0801)
   Guanosine-5'-Triphosphate [cytosol] + Guanosine-5'-Diphosphate [mitochondrion] <-> Guanosine-5'-Diphosphate [cytosol] + Guanosine-5'-Triphosphate [mitochondrion]
   Genes: SLC25A6
   Evidence: PMID 11078702

247. Free Diffusion (r0838)
   Ammonium [cytosol] <-> Ammonium [mitochondrion]
   Evidence: PMID 3888072

248. Active Transport (r0907)
   Putrescine [mitochondrion] <-> Putrescine [cytosol]
   Evidence: PMID 1526979

249. Postulated Transport Reaction (r0921)
   Thymine [cytosol] -> Thymine [mitochondrion]
   Evidence: PMID 12006583, 1260500, 12838422, 14747464, 16595656, 168203, 17187757, 17279066, 3728675, 6778226, 7419607, 7479738, 8438778

250. Postulated Transport Reaction (r0926)
   3-Phospho-D-Glycerate [mitochondrion] -> 3-Phospho-D-Glycerate [cytosol]
   Evidence: PMID 4358819

251. Facilitated Diffusion (r0950)
   Dgmp [mitochondrion] -> Dgmp [cytosol]
   Evidence: PMID 14770309, 14770310

252. Facilitated Diffusion (r0962)
   Folate [cytosol] -> Folate [mitochondrion]
   Evidence: PMID 14739191, 14977409, 14998787, 16109384, 16171773, 16750224

253. Facilitated Diffusion (r0973)
   Pantetheine [mitochondrion] <-> Pantetheine [cytosol]
   Evidence: PMID 15975683

254. Facilitated Diffusion (r0975)
   5,6-Dihydrothymine [mitochondrion] -> 5,6-Dihydrothymine [cytosol]
   Evidence: PMID 1260500

255. Postulated Transport Reaction (r1020)
   5Beta-Cholestane-3Alpha,7Alpha,26-Triol [mitochondrion] <-> 5Beta-Cholestane-3Alpha,7Alpha,26-Triol [cytosol]
   Evidence: PMID 10884298, 6469982

256. Vesicular Transport (r1078)
   L-Tyrosine [cytosol] -> L-Tyrosine [mitochondrion]
   Evidence: PMID 10049700, 10574970, 11389679, 11557028, 11564694, 12824232, 12930836, 14574404, 16288981, 911815

257. Facilitated Diffusion (r1117)
   Deoxythymidine-5'-Phosphate [cytosol] <-> Deoxythymidine-5'-Phosphate [mitochondrion]
   Evidence: PMID 17124168

258. Biosynthesis of Steroids Enzyme Catalyzed (r1146)
   2 Water + 4Alpha-Methylzymosterol -> 6 Proton + Carbon Dioxide + Zymosterol  (endoplasmic reticulum)
   Evidence: PMID 11108725

259. Postulated Transport Reaction (r1291)
   Propanoyl Coenzyme A [cytosol] <-> Propanoyl Coenzyme A [mitochondrion]
   Evidence: PMID 8584017

260. Transport Reaction (r1434)
   L-Alanine [cytosol] -> L-Alanine [mitochondrion]
   Evidence: PMID 12930836, 16288981, 911815

261. Transport Reaction (r1435)
   L-Serine [cytosol] -> L-Serine [mitochondrion]
   Evidence: PMID 12930836, 16288981, 911815

262. Transport Reaction (r1436)
   L-Methionine [cytosol] -> L-Methionine [mitochondrion]
   Evidence: PMID 12930836, 16288981, 911815

263. Transport Reaction (r1437)
   L-Cysteine [cytosol] -> L-Cysteine [mitochondrion]
   Evidence: PMID 12930836, 16288981, 911815

264. Transport Reaction (r1440)
   L-Threonine [cytosol] -> L-Threonine [mitochondrion]
   Evidence: PMID 12930836, 16288981, 911815

265. Postulated Transport Reaction (r1467)
   Octadecenoyl Coenzyme A (N-C18:1 Coenzyme A) [cytosol] <-> Octadecenoyl Coenzyme A (N-C18:1 Coenzyme A) [mitochondrion]

266. Postulated Transport Reaction (r1468)
   Palmitoleyl Coenzyme A [cytosol] <-> Palmitoleyl Coenzyme A [mitochondrion]

267. Major Facilitator (Mfs) Tcdb:2.A.1.4.7 (r2472)
   Orthophosphate [mitochondrion] + Glycerol 3-Phosphate [cytosol] -> Orthophosphate [cytosol] + Glycerol 3-Phosphate [mitochondrion]
   Genes: SLC37A1
   Evidence: PMID 12811562

268. Postulated Transport Reaction (r2539)
   L-2-Aminoadipate [mitochondrion] + L-Allysine [cytosol] <-> L-2-Aminoadipate [cytosol] + L-Allysine [mitochondrion]
   Evidence: PMID 10049700, 10574970, 11389679, 11557028, 11564694, 12824232, 12930836, 14574404, 16288981, 911815

269. Transport of 3Aib_D into Mitochondria (3AIB_Dtm)
   D-3-Amino-Isobutanoate [cytosol] <-> D-3-Amino-Isobutanoate [mitochondrion]

270. Transport of dATP into Mitochondria (DATPtm)
   Deoxyadenosine Triphosphate [cytosol] -> Deoxyadenosine Triphosphate [mitochondrion]
   Evidence: PMID 16816105, 17403938

271. Transport of dCTP into Mitochondria (DCTPtm)
   Deoxycytidine-5'-Triphosphate [cytosol] -> Deoxycytidine-5'-Triphosphate [mitochondrion]
   Evidence: PMID 16816105, 17403938

272. Transport of dGTP into Mitochondria (DGTPtm)
   Deoxyguanosine-5'-Triphosphate [cytosol] -> Deoxyguanosine-5'-Triphosphate [mitochondrion]
   Evidence: PMID 16816105, 17403938

273. Transport of Dihydroxyacetone Phosphate into Cytosol (DHAPtc)
   Dihydroxyacetone Phosphate [mitochondrion] -> Dihydroxyacetone Phosphate [cytosol]

274. Transport of dTTP into Mitochondria (DTTPtm)
   Deoxythymidine-5'-Triphosphate [cytosol] -> Deoxythymidine-5'-Triphosphate [mitochondrion]
   Evidence: PMID 16816105, 17403938

275. Glutamate Semi-Aldehyde Transport, Mitochondrial (GLU5SAtmc)
   L-Glutamate 5-Semialdehyde [mitochondrion] <-> L-Glutamate 5-Semialdehyde [cytosol]
   Note: added during gap filling. No evidence found for such a reaction.

276. Transport of NAD into Mitochondria (NADtm)
   Nicotinamide Adenine Dinucleotide [cytosol] <-> Nicotinamide Adenine Dinucleotide [mitochondrion]

277. Diphopshate Transporter, Mitochondrial (PPItm)
   Diphosphate [cytosol] <-> Diphosphate [mitochondrion]
   Note: added during gap-filling.

278. Transport of Ubiquinol into Cytosol (q10h2tc)
   Ubiquinol-10 [mitochondrion] <-> Ubiquinol-10 [cytosol]

279. Transport of Ubiquinone into Mitochondria (q10tm)
   Ubiquinone-10 [cytosol] <-> Ubiquinone-10 [mitochondrion]

280. Intra-Cellular Transport of Acetyl-Glycine (ACGLYtc)
   Acetyl-Glycine [mitochondrion] <-> Acetyl-Glycine [cytosol]
   Evidence: PMID 24816252
   Note: diffusion of acetylglycine for secretion into blood

281. Intra-Cellular Transport of Acetyl-Threonine (ACTHRtc)
   Acetyl-Threonine [mitochondrion] <-> Acetyl-Threonine [cytosol]
   Evidence: PMID 24816252
   Note: diffusion of acetyl-threonine for secretion into blood

282. Transport of N-Acetylmethionine, Intracellular (C02712tm)
   N-Acetylmethionine [cytosol] <-> N-Acetylmethionine [mitochondrion]
   Evidence: PMID 15337171, 21554324
   Note: Transport of N-acetylaspartate via murine sodium/dicarboxylate cotransporter NaDC3 and expression of this transporter and aspartoacylase II in ocular tissues in mouse. IT: I changed the intracellular transport to diffusion only as Na1[m] does not exist yet in the model

283. Transport of Prostaglandin A2, Intracellular (C05953tm)
   Prostaglandin-A2 [mitochondrion] <-> Prostaglandin-A2 [cytosol]
   Note: no evidence for such reaction,diffusion is assumed.

284. Transport of L-Saccharopinate, Intracellular (SACCRP_Lte)
   L-Saccharopinate [cytosol] <-> L-Saccharopinate [mitochondrion]
   Note: no evidence for such reaction,diffusion is assumed.

285. Transport of Acetyl Isoleucine, Intracellular (ACILEtm)
   Acetyl Isoleucine (Chemspider Id: 9964364) [mitochondrion] <-> Acetyl Isoleucine (Chemspider Id: 9964364) [cytosol]
   Note: no evidence for such reaction, diffusion is assumed.

286. Transport of Acetyl Leucine, Intracellular (ACLEUtm)
   N-Acetylleucine [mitochondrion] <-> N-Acetylleucine [cytosol]
   Note: no evidence for such reaction, diffusion is assumed.

287. Transport of Acetyl Homoserine, Intracellular (ACHOMtm)
   Acetylhomoserine [mitochondrion] <-> Acetylhomoserine [cytosol]
   Note: no evidence for such reaction, diffusion is assumed.

288. Transport of Glycolate, Mitochondrial (GLYCLTtm)
   Glycolate [mitochondrion] <-> Glycolate [cytosol]
   Note: Glycolic acid (or hydroxyacetic acid) is the smallest alpha-hydroxy acid (AHA). In its pure form, glycolic acid is a colorless crystalline solid. Due to its excellent capability to penetrate skin, glycolic acid finds applications in skin care products, most often as a chemical peel. Glycolic acid is also used for tattoo removal.

289. Intracellular Transport for Benzoyl-Glycine (BGLYtm)
   N-Benzoylglycinate [mitochondrion] <-> N-Benzoylglycinate [cytosol]
   Note: No evidence found for such reaction, added for resolving deadend

290. Transport of Phenylacetylglycine, Mitochondrial (PHEACGLYtm)
   Phenylacetylglycine [mitochondrion] <-> Phenylacetylglycine [cytosol]
   Note: No evidence found for such reaction, added for resolving deadend

291. Transport of Hexanoate (N-C6:0), Mitochondrial (HXAt1)
   Hexanoate (N-C6:0) [mitochondrion] <-> Hexanoate (N-C6:0) [cytosol]
   Note: No evidence found for such reaction, added for resolving deadend

292. Intracellular Transport of Pacald (PACALDtm)
   Phenylacetaldehyde [cytosol] <-> Phenylacetaldehyde [mitochondrion]
   Note: No evidence found for such reaction, added for resolving deadend

293. Intracellular Transport of Benzoate (BZtm)
   Benzoate [cytosol] <-> Benzoate [mitochondrion]
   Note: No evidence found for such reaction, added for resolving deadend

294. Transport of Phosphatidate, Mitochondrial (PA_HStm)
   Phosphatidate [cytosol] <-> Phosphatidate [mitochondrion]
   Evidence: PMID 22041191
   Note: taken from adipocyte model

295. Transport of 5,10-Methylenetetrahydrofolate, Mitochondrial (MLTHFtm)
   5,10-Methylenetetrahydrofolate [cytosol] <-> 5,10-Methylenetetrahydrofolate [mitochondrion]
   Evidence: PMID 22041191
   Note: taken from adipocyte model

296. Transport of 2-Methyl-3-Oxopropanoate, Mitochondrial (2MOPtm)
   2-Methyl-3-Oxopropanoate [cytosol] -> 2-Methyl-3-Oxopropanoate [mitochondrion]
   Evidence: PMID 22041191
   Note: taken from adipocyte model

297. Transport of Methylmalonate, Mitochondrial (MMALtm)
   Methylmalonate [mitochondrion] <-> Methylmalonate [cytosol]
   Evidence: PMID 22041191
   Note: taken from adipocyte model

298. Transport of 3-(4-Hydroxyphenyl)Lactate, Mitochondrial (34HPLtm)
   Proton [cytosol] + 3-(4-Hydroxyphenyl)Lactate [cytosol] <-> Proton [mitochondrion] + 3-(4-Hydroxyphenyl)Lactate [mitochondrion]

299. Transport of 3-Hydroxy-Isobutyrate, Mitochondrial (3HMPtm)
   3-Hydroxy-2-Methylpropanoate [mitochondrion] -> 3-Hydroxy-2-Methylpropanoate [cytosol]
   Note: no evidence found for such a reaction, difussion is assumed, as detected in blood, csf, urine, and saliva (HMDB00023).

300. Transport of 3-Hydroxypropionate, Mitochondrial (3HPPtm)
   3-Hydroxypropionate [cytosol] <-> 3-Hydroxypropionate [mitochondrion]

301. Transport of N-Acetyl-L-Glutamate, Mitochondrial (ACGLUtm)
   N-Acetyl-L-Glutamate [cytosol] <-> N-Acetyl-L-Glutamate [mitochondrion]

302. Transport of Lipoamide, Mitochondrial (LPAMtm)
   Proton [mitochondrion] + Lipoamide [mitochondrion] <-> Proton [cytosol] + Lipoamide [cytosol]

303. Transport of L-Homoserine, Mitochondrial (r2535m)
   L-Homoserine [mitochondrion] <-> L-Homoserine [cytosol]

304. Transport of Phosphatidyl Glycerol Phosphate, Mitochondrial (PGP_hs_tm)
   Phosphatidyl Glycerol Phosphate [mitochondrion] <-> Phosphatidyl Glycerol Phosphate [cytosol]

305. Transport of Prostaglandin E2, Mitochondrial (PROSTGE2t2m)
   Prostaglandin E2 [mitochondrion] <-> Prostaglandin E2 [cytosol]

306. Transport of Phosphatidylglycerol, Endoplasmatic Reticulum (PGLYCtm)
   Phosphatidylglycerol [mitochondrion] <-> Phosphatidylglycerol [cytosol]

307. Formiminotetrahydrofolate Cyclodeaminase (Ec 4.3.1.4) (FORTHFC), EC 3.2.1.18
   2 Proton + 5-Formiminotetrahydrofolate <-> Ammonium + 5,10-Methenyltetrahydrofolate  (cytosol)
   Genes: FTCD or FTCD
   Evidence: PMID 22041191
   Note: taken from adipocyte model

308. Transport of Phenylpyruvate via Proton Symport, Mitochondrial (PHPYRtm)
   Proton [mitochondrion] + Keto-Phenylpyruvate [mitochondrion] <-> Proton [cytosol] + Keto-Phenylpyruvate [cytosol]
   Genes: MPC1 and MPC2
   Evidence: PMID 22883228, 25748677
   Note: The authors conclude that mMpc1 and mMpc2 are essential components of the MPC in mammalian mitochondrial. Later it was determined that transport occurs primarily with symport of proton. Our current understanding is that two proteins, mitochondrial pyruvate carriers MPC1 and MPC2, form a hetero-oligomeric complex in the IMM to facilitate pyruvate transport. This step is required for mitochondrial pyruvate oxidation and carboxylation-critical reactions in intermediary metabolism that are dysregulated in several common diseases.

309. 2-Methylbutyrylglycine Transport, Mitochondrial (CE4970tm)
   2-Methylbutyrylglycine [mitochondrion] -> 2-Methylbutyrylglycine [cytosol]
   Note: Normal human urine contains small amounts (less than 4 mg/g of creatinine) of 2-ethylhydracrylic acid, formed, we believe, by a previously undisclosed endogenous catabolic pathway for the oxidation of a newly described series of R metabolites of isoleucine. 2. Urinary excretion of 2-ethylhydracrylic acid is variably increased in defects of isoleucine oxidation at distal steps in the catabolic pathway (3-oxoacyl-CoA thiolase deficiency and methylmalonyl-CoA mutase deficiency) and is diminished when proximal steps of the oxidative pathway are blocked as in branched-chain oxo acid decarboxylase d

310. 3-Methyl-Crotonyl-Glycine Transport, Mitochondrial (CE2026tm)
   3-Methylcrotonoylglycine [mitochondrion] -> 3-Methylcrotonoylglycine [cytosol]

311. Isovalerylglycine Transport, Mitochondrial (CE4968tm)
   Isovalerylglycine [mitochondrion] -> Isovalerylglycine [cytosol]

312. Transport of N-Acetyl-Tyrosine into Cytosol (ACTYRtc)
   N-Acetyl-Tyrosine [mitochondrion] -> N-Acetyl-Tyrosine [cytosol]
   Evidence: PMID 7705801, 2507878, 11005799
   Note: N-acetyl-tyrosine is a urinary biomarker for IEMs